Regulon: GlnR regulon
Species: Pediococcus pentosaceus ATCC 25745
Database: RegPrecise 3
Biological process: Nitrogen assimilation
Effector: Phosphorylated NtrB, signal histidine kinase
Regulator family: MerR
Regulator locus tag: PEPE_0738
Regulog: GlnR - Lactobacillaceae
Regulator type: Transcription factor
Regulation mode: repressor
Size: 4 genes in 2 operons
Method: comparative genomics reconstruction; positions are relative to the first gene's start codon

Regulated operons:
Operon glnR-glnA
  Site: ATGTTAGAAAATGTAACAT at -81 (score 6.2)
  glnR (PEPE_0738): Nitrogen metabolism transcriptional regulator, MerR family
  glnA (PEPE_0739): Glutamine synthetase type I (EC 6.3.1.2)
Operon glnP-glnQ
  Site: ATGTTAGGTTATCTAACAT at -34 (score 5.8)
  glnP (PEPE_1068): Glutamine ABC transporter, permease and substrate-binding protein
  glnQ (PEPE_1067): Glutamine ABC transporter, ATP-binding protein
